MNXR136507: rbs_452

Reaction: Man-EIIA (MNXM12192) + HPr-His15-phosphate (MNXM4011) = Man-EIIA-phosphate (MNXM12193) + HPr (MNXM3033)
Not balanced or not checked.

The same reaction in each source database:
- ModelSEED rxn11141 (rbs_452): HPr-His15-phosphate + Man-EIIA = HPr + Man-EIIA-phosphate
